MNXR195915: reaction in the MetaNetX namespace

Reaction: dTDP-L-oleandrose + Avermectin B2b aglycone = Avermectin B2b monosaccharide + dTDP + 3 H(+)
Mass and charge balanced.
EC numbers: 2.4.1.-

The same reaction in each source database:
- KEGG R06492: Avermectin B2b aglycone + dTDP-L-oleandrose <=> Avermectin B2b monosaccharide + dTDP
